ALPI (Homo sapiens): relations recorded in HumanCyc
Pathway Commons derived these pairs by rule from the database's reactions. Any PMIDs belong to those reactions, and may not test the pair.

ALPI catalyses a step that follows the step catalysed by PNPO [PMID 2198022, 3042787, 4052378, 4084320, 6952783, 10214945 and 2 more].
ALPI catalyses a step that precedes the step catalysed by SULT1C3; SULT1E1.
ALPI controls consumption of phosphate monoester [PMID 3458202, 24966474]; pyridoxal 5'-phosphate(2-) [PMID 14522954]; pyridoxamine 5'-phosphate(1-).
ALPI controls production of alcohol [PMID 3458202, 24966474]; pyridoxal [PMID 14522954]; pyridoxaminium(1+).